Automatic matches of the figure's words to Homo sapiens gene names (unchecked): MTG1, ATP8A2, STAC3, NSMAF, CNTRL, WDTC1, DECR1, TSHZ1, C1QA, C1QB, C1QC, C1R, C1S, OPN1MW, OPN1MW2, OPN1MW3, OPRM1, NLN, OPN4, GYPC, HLA-DMA

Caption: Hepatic metabolic pathway perturbations in Ndufs4 KO mice. Significantly altered metabolites were mapped to a glucose metabolism i.e., the hexosamine biosynthesis and glycogen synthesis pathways, pyrimidine and purine metabolism, one-carbon metabolism, tryptophan and lysine catabolism, and NAD+ metabolism as well as b the TCA cycle, redox regulatory shuttles, and alternative Q-cycle fuelling pathways. 2AA 2-aminoadipate, 2HG 2-hydroxyglutarate, 2HGDH 2-hydroxyglutarate dehydrogenase, 2KA 2-ketoadipate, 2KG 2-ketoglutarate, Ac-CoA acetylcoA, AMP adenosine monophosphate, Asp aspartate, ATP adenosine triphosphate, B-Ala betal-alanine, CHDH choline dehydrogenase, Cho choline, DHAP dihydroxyacetone phosphate, DMA dimethylamine, F6P fructose-6-phosphate, F-Kyn N-formyl-kynurenine, F-THF N10-formyl-tetrahydrofolic acid, Fum fumarate, G1P glucose-1-phosphate, G3P gycerol-3-phosphate, G6P glucose-6-phosphate, GlcNac1P N-acetyl-D-glucosamine 1-phosphate, Gln, glutamine; Gluc, glucose; Gly, glycine; Glyc, glycerol;GPC, glycerophosphocholine; Hcys, homocysteine; His, histidine; Hx, hypoxanthine; IMP, inosine monophosphate;Kyn, kynurenine;Lys, lysine; M6P, mannose-6-phosphate; Mal, malate; Man, mannose; Met, methionine; me-THF, N5N10-methylene-tetrahydrofolic acid; mGPDH, mitochondrial glycerol-3-phosphate dehydrogenase; m-THF, N5-methyl-tetrahydrofolicacid; NAD(P)H, nicotinamide adenine dinucleotide phosphate; NAD+, nicotinamide adenine dinucleotide; NAM, nicotinamide; NMN, nicotinamide mononucleotide;OAA, oxaloacetate; Phe, phenylalanine; Pip, pipecolate; PRPP, phosphoribosyl pyrophosphate; Rib1P, ribose-1-phosphate; Rib5P, ribose-5-phosphate; Sac, saccharopine; SAH, S-adenosyhomocysteine; SAM, S-adenosylmethionine; Ser, serine; Suc, succinate; THF, tetrahydrofolicacid; Thr, threonine; TMG, trimethyglycine; Tryp, tryptophan; Tyr, tyrosine; UDP, uridine diphosphate; UDP-GlcNAc, UDP-N-acetylglucosamine; UDP-Gluc, UDP-glucose; UTPuridine-5′-triphosphate
Paper: Hepatic bioenergetics and metabolism in mitochondrial disease: insights from the Ndufs4 KO mouse model. Karin Terburgh, et al. Metabolomics. 2025 Jun 11;21(4). PMC12159122, F3
Pathway figure: Hepatic metabolic pathway perturbations in Ndufs4 KO mice
